MNXR201456: reaction in the MetaNetX namespace

Reaction: a 2'-deoxycytidine in single-stranded DNA + glyoxal + CO2 + succinate = 2-oxoglutarate + a 3,N(4)-etheno-2'-deoxycytidine in single-stranded DNA + O2 + H2O
Not balanced or not checked.

The same reaction in each source database:
- Rhea 70471: a 3,N(4)-etheno-2'-deoxycytidine in single-stranded DNA + 2-oxoglutarate + O2 + H2O = a 2'-deoxycytidine in single-stranded DNA + glyoxal + succinate + CO2
